MNXR203924: reaction in the MetaNetX namespace

Reaction: hydrogencarbonate (MNXM1094693) [side 1] + 3-alpha,5beta-dihydroxy-pravastatin / 3-alpha5beta6beta-trihydroxy pravastatin (MNXM1581147) [side 2] = hydrogencarbonate (MNXM1094693) [side 2] + 3-alpha,5beta-dihydroxy-pravastatin / 3-alpha5beta6beta-trihydroxy pravastatin (MNXM1581147) [side 1]
Mass and charge balanced. Transport between compartments.
Compounds:
- hydrogencarbonate (MNXM1094693; chebi:17544), CHO3, charge -1, SMILES [H]OC(=O)[O-]
- 3-alpha,5beta-dihydroxy-pravastatin / 3-alpha5beta6beta-trihydroxy pravastatin (MNXM1581147; vmhM:35dhpvs), C23H34NaO9, charge -1, SMILES CCC(C)C(=O)OC1CC(O)C(O)=C2C=C([O-])C(C)C(CCC(O)CC(O)CC(=O)[O-])C21.[Na+]

The same reaction in each source database:
- VMH 35DHPVSthc: Bicarbonate [cytosol] + 3-alpha,5beta-dihydroxy-pravastatin / 3-alpha5beta6beta-trihydroxy pravastatin [extracellular] => Bicarbonate [extracellular] + 3-alpha,5beta-dihydroxy-pravastatin / 3-alpha5beta6beta-trihydroxy pravastatin [cytosol]
